Organism: Pseudomonas aeruginosa PAO1
Location: Cytoplasmic Membrane
General function: dicarboxylic acid transport
Specific function: symporter activity, sodium:dicarboxylate symporter activity

Gene Ontology
Component: plasma membrane; membrane
Function: symporter activity; sodium:dicarboxylate symporter activity
Process: dicarboxylic acid transport

Protein: probable dicarboxylate transporter (PA0119)